Regulon: MET28 regulon
Organism: Saccharomyces cerevisiae S288c
Source: YEASTRACT+ (part 1 of 2)
Targets: 4751 genes: 46 with DNA binding evidence, 4745 with expression evidence, 40 with both
Sign: positive means that the factor raises the gene's expression
Systematic name: YIR017C
Product: Met28p

EMSA (direct evidence; Rouillon 2000, PMID 10637232). Strain S288c. Genes bound (1):
MET30

Chip-on-chip (direct evidence; Lee 2002, PMID 12399584). Strain S288c. Condition: YPD medium; mid-log phase. Genes bound (27):
RAD59, USO1, YER091C-A, IES5, MET10, YFR035C, MUP1, ERG25, ADE3, MET28, YAP5, OPT1, PEX2, GSH1, LSB6, MET14, SUL2, YLR179C, SAM1, MET2, HHT2, HHF2, YNL017C, PUB1, CYS3,
IPP1, PRY3

Chip-on-chip (direct evidence; Harbison 2004, PMID 15343339). Strain S288c. Condition: YPD medium; mid-log phase. Genes bound (17):
SRB8, BUD30, ATG9, RAM1, NUR1, MKC7, TAF12, BUB1, NOT3, IZH3, PET309, FYV7, DLT1, PMS1, YOL050C, GSH2, UBC11

ChIP (direct evidence; El Kaderi 2009, PMID 19602510). Strain S288c. Genes bound (1):
MET16

DNA footprinting (direct evidence; Kuras 1997, PMID 9171357). Strain S288c. Condition: in vitro. Genes bound (1):
MET16

 (Dormer 2000, PMID 10921921). Strain S288c. Genes regulated, sign not stated (1):
GSH1

 (Wheeler 2002, PMID 12406228). Strain S288c. Genes regulated, sign not stated (1):
GSH1

Western blot - wt vs TF mutant (indirect evidence; Aranda 2004, PMID 15066780). Strain S288c. Condition: 1 g/L acetaldehyde (1H). Genes positively regulated (1):
MET3

 (Srikanth 2005, PMID 15821937). Strain S288c. Genes regulated, sign not stated (1):
OPT1

lacZ - wt vs TF mutant (indirect evidence; Kaur 2007, PMID 17435223). Strain S288c. Condition: minimal ammonium medium lacking methionine (sulphur limitation, derepressing conditions). Genes negatively regulated (1):
YCT1

Microarray analysis - wt vs TF mutant (indirect evidence; Lee 2010, PMID 19940020). Strain W303. Condition: B-media lacking any source of sulfur. Genes positively regulated (10):
SAM2, MET6, STR3, MNP1, MUP1, NIT1, GSH1, SAM1, MET17, CYS3

Microarray analysis - wt vs TF mutant (indirect evidence; Lee 2010, PMID 19940020). Strain W303 (met4::GAL-MET4 met30DELTA met28DELTA ). Condition: Shift from YEP + 2% raffinose to YEP + 2-3% galactose. Genes positively regulated (11):
MET6, STR3, MNP1, MUP1, CYS4, NIT1, GSH1, MET14, MET17, MET16, CYS3

Microarray analysis - WT vs TF Deletion (indirect evidence; Reimand 2010, PMID 20385592). Strain BY4741; S288C; R1158. Condition: Standard YPD conditions Dataset ewxtracted from The Longhorn Array Database (LAD). Transcription factor gene deletion. Genes negatively regulated (22):
PHO5, LDB17, NUP84, COQ4, EBS1, PHM6, YDR344C, ZRT1, OLE1, SPL2, PHO12, YLR297W, ARG81, MSS1, RCH1, AQR1, IZH4, IZH2, AUS1, YAR030C, PHO11, NET1

Microarray analysis - wt vs TF overexpression (indirect evidence; McIsaac 2012, PMID 22696683). Strain S288c. Condition: Methionine limitation. Genes negatively regulated (1):
MET31

lacZ - wt vs TF mutant (indirect evidence; Kuras 1997, PMID 9171357). Strain S288c. Condition: B medium 1mM methionine. Genes positively regulated (2):
MET28, MET17

Microarray analysis - wt vs TF mutant (indirect evidence; Moxley 2009, PMID 19346491). Strain BY4741. Condition: YNB media supplemented with 20 mg/L methionine. Genes positively regulated (2334):
PAU8, YBR090C, TIM12, CMD1, CYC8, RAD16, LYS2, YBR116C, CBP6, GRS1, MRPL36, SHE3, CCZ1, HSL7, CKS1, YBR137W, MAK5, SUP45, YBR144C, APD1, SPP381, RIB7, RPB5, ICS2, AMN1,
IFA38, YSY6, EXO5, ARL1, TYR1, POP7, SEC66, SMY2, ECM31, FZO1, DTR1, RPS6B, YBR184W, MBA1, NTC20, RPS9B, YBR190W, AIM4, PGI1, COS111, LDH1, KTR3, DUR12, AME1, MET8,
YBP1, PYC2, YBR220C, PCS60, TDP1, MCX1, SLX1, PBP2, AAG1, YBR242W, GPX2, ISW1, MRPS5, YBR259W, MIC12, YPT10, HSM3, UBX7, RIF1, YBR277C, PAF1, SAF1, SSH1, APM3, BSD2,
CTP1, SUL1, YCL068C, KRR1, SPB1, LRE1, APA1, POF1, EMC1, PDI1, SRO9, RRP7, HIS4, BIK1, RNQ1, KCC4, LEU2, DCC1, GBP2, SGF29, YCL002C, CDC10, YCR013C, RBP95, SRD1,
MAK31, SLM5, NPP1, RRP43, RBK1, BUD5, MATALPHA2, YCR041W, TAF2, YCR043C, BUD23, ACL1, THR4, PWP2, YIH1, ATG15, SOL2, PAT1, SRB8, AHC2, TRX3, YCR087C-A, ABP1, KIN82, OCA4,
HMRA2, HMRA1, RDS1, AAD3, ADY3, YPD1, MFG1, BRE4, HO, SHS1, DTD1, TIM22, GDH2, PRR2, NOP6, YDL211C, HEM3, RTN2, MRPL11, TRM8, YDL196W, SNF3, NUS1, ARF1, UFD2,
PPH22, MRX19, INH1, PCL9, DLD2, YDL177C, GID12, UGA3, UGX2, NRP1, CDC36, YDL162C, ENT1, DHH1, STE7, YDL158C, CLB3, NOP14, RPN5, LDB17, YDL144C, BPL1, RPL41B, SRF1, YDL129W,
CDC48, HNT1, SNA4, EXP1, HEM25, CYK3, NUP84, ATG20, RRP42, NSE4, DUN1, GET3, SNU23, PMT1, SRP14, NUR1, LUC7, RPS16B, THI3, RXT3, RPL31A, BRE1, YDL071C, BDF2, CBS1,
COX9, IDP1, PEX19, UBC9, SYO1, RPS29B, RAD59, USO1, PBP4, LHP1, KNH1, STP4, SIT4, MRP10, PRP11, SIR2, BSC1, DBP10, ARP2, RTK1, GPD1, RPN4, CDC7, NOP1, YDL012C,
APC11, PTC1, MCD1, YRB1, SOK1, TRP1, PSF1, DAD1, KCS1, GCV1, SES1, RPS11A, NSI1, REG1, MIX14, LYS14, CPP3, ARO3, EHD3, KRS1, RPC11, VMS1, DBF4, CDC34, MAK21,
YDR061W, LCB2, RPS13, PAA1, SNF11, TPS2, PPH3, RAD55, SHU2, RRP1, YDR095C, MSH6, GRX3, ARX1, STE5, TMS1, TRS85, FOB1, PDS1, MRX14, TRM1, INO2, MTC5, FIN1, YDR131C,
RGP1, SAN1, MKC7, TAF12, SWI5, KGD2, CTH1, GIR2, RPA14, SAC3, ACL4, CWC15, TRM82, CDC37, STB3, SEC7, SUP35, ARG82, HMO1, NGG1, UBC1, SDH4, SCC2, SAS4, ATC1,
UPS3, SLY1, REF2, VPS64, RAV2, MSC2, EBS1, YDR209C, CPP2, GCD6, UPC2, MFB1, GTB1, YDR222W, HTB1, SIR4, RTN1, LYS4, PRP42, MRPL7, SEC26, YDR239C, BUD26, AMD2, PRP28,
PEX5, YDR249C, CHL4, RMD5, SWM1, YDR262W, HEL2, MSW1, GLO2, TLD1, RNH202, MGP12, DPL1, HDA2, MHR1, BFR2, CFT1, RSC3, CPR5, HNT2, PFU1, PIB1, IPK1, OMS1, MCM21,
SWA2, ASP1, MRPL35, TIM11, PEP7, UTP4, YCG1, YSP2, UBX5, GPI8, FCF1, SVF1, MRP1, PAL1, ATP22, SBE2, TRR1, BCP1, TFC6, SEM1, ESF1, KEI1, YPR1, FRQ1, ARH1,
ATP17, RGA2, YRA1, RPP2B, SPT3, SXM1, UTP5, HPT1, URH1, MRP20, ADE8, SIZ1, YDR415C, RPL12B, HKR1, SIP1, DYN2, BNA7, TIF35, NPL3, YDR433W, GPI17, PPZ2, THI74, LRS4,
YDR444W, RPS17B, ADA2, PPN1, TSA2, GUK1, YDR455C, TOM1, HEH2, STP1, SPP41, RMT2, YDR467C, SDC1, UGO1, RPL27B, YDR474C, JIP4, SNF1, PEX29, DIG2, VPS52, VPS72, RIB3, PKH1,
YDR491C, RSM28, VPS3, PUF6, SEC20, LCD1, RPL37B, SPG3, PSP1, SDH7, EMI1, YDR514C, SLF1, AGE1, HLR1, QCR7, CAB1, HSP31, YDR544C, YEL075C, RMD6, DLD3, DSF1, SIT1, NPR2,
CIN8, HAT2, POL5, RPL12A, MAK10, VMA8, TCA17, IES6, GTA1, GDA1, UTR2, CYC7, UTR4, MCM3, ECM10, SNU13, URA3, TIM9, NPP2, GCN4, MIT1, VAB2, GIM4, WBP1, NOP16,
PMI40, NUG1, PRE1, PRP22, AFG3, RPN3, SRB4, PRO3, GCD11, SMB1, CHZ1, FIR1, YER034W, ARB1, YER039C-A, YEN1, SAH1, ACA1, CAJ1, TPA1, RSM18, JHD1, PIC2, HIS1, FCY2,
PET117, FCY22, GPP2, VHR2, ICL1, RNR1, TDA2, ALD5, RPS24A, SER3, UTP7, ILV1, TRP2, TSC11, UBP9, PRS2, UBC6, RPS8B, SSA4, NUP157, KAP123, SWI4, LSM4, TMN3, SPR6,
SLX8, RPL23B, SHO1, SCS2, YCK3, DSE1, NSA2, VFA1, SAK1, RPS26B, PMD1, GLC7, YER134C, GDI1, YER138W-A, MAG1, LSM5, SCC4, UBP3, BEM2, MYG1, COG3, BUR6, CHD1, PAB1,
RPH1, RAD3, PDA1, ISC10, FMP10, YER186C, YFL065C, SNO3, SNZ3, ALR2, SWP82, RGD2, FMP32, SEC53, YPT1, TUB2, RPO41, RPL22B, MIL1, HAC1, CAK1, CAF16, GYP8, STE2, BST1,
EPL1, BUD27, FRS2, MDJ1, HSP12, IES1, CDC4, SMC1, YFL006W, MSH4, NIC96, YFR006W, YFH7, MIC19, MET10, SMC2, YFR035C, SAP155, RMD8, PRE4, RPN12, YFR054C, IRC7, ADH4, RTG2,
RTF1, TAD1, KAP114, HAP2, MTO1, SEC15, TAN1, VID30, COG1, MDM34, MIG2, CHC1, MCM6, YGL199C, DSD1, GCN1, IME4, COX13, RPS26A, YGL188C, COX4, TPN1, MPT5, ROK1, YGL165C,
RAD54, SUT1, AIM14, YGL159W, ARI1, AMS1, PEX14, YGL149W, ROG1, MRF1, SEC27, RSM23, SOH1, SCS3, PRP43, ARO5, TAF6, MLC1, ARC1, RPL28, YGK1, LSG1, SRM1, VPS45, SPC105,
LIF1, YGL088W, MAD1, LCL3, GUP1, KXD1, DBP3, RPL7A, AFT1, RPB9, YGL069C, MNP1, PYC1, YBP2, RAD6, GEP7, ERV14, YGL052W, TYW3, VIR1, MIG1, RPL24A, RPL30, CGR1, PGD1,
STT3, GET1, JAC1, KAP122, PUF4, PDR1, LEU1, BRP1, RPN14, CDH1, EFM5, SWC4, CUL3, PRP18, ECT1, SEC9, YGR011W, MCY1, MSB2, EAT1, YGR017W, VMA7, DPC29, THG1, YGR025W,
POP6, IMO32, TIM21, RPL26B, ACB1, RME1, UFD1, ADE6, ROM1, ENV11, UPF3, PAC10, YGR079W, TWF1, SLX9, MRP13, CTT1, NNF2, UTP22, VAS1, TPC1, MDR1, GTF1, NOP7, SRB5,
VMA21, YGR111W, SHY1, DAM1, SPT6, RPS23A, NUP57, MEP1, YGR122C-A, ASN2, YGR126W, UTP8, PHB1, CAF130, PRE9, LSB1, YGR137W, TPO2, CBF2, VPS62, BTN2, SKN1, ENP2, RPL24B, GTO1,
MTR3, NSR1, TRS65, PEX35, PSD2, MSM1, CBP4, RNR4, YGR182C, QCR9, TFG1, HGH1, CRH1, PDX1, FYV8, ELP2, PCT1, TDA10, CIR1, SER2, RPS0A, CRM1, MRPL9, TOS2, PET54,
BNS1, YGR237C, KEL2, PEX21, PFK1, YAP1802, MPC3, LSC2, SDA1, CPD1, COQ6, MTM1, RAD2, MES1, YTA7, RTT102, CAB4, SCW4, PXR1, YOR1, BGL2, UPA1, PAU12, COS6, EFM1,
SBP1, RPL8A, OCA5, RIM101, SNF6, NPR3, SPO11, YHL017W, RPS20, YHL012W, PRS3, YAP3, STE20, YHL005C, MRP4, LAG1, HSE1, RPL14B, QCR10, TIM10, STP2, SOD2, VPS29, SPO13, ARG4,
YHR020W, YHR022C, MYO1, MAS2, THR1, RPN1, YHI9, SLT2, ERC1, YHR033W, PIH1, BRL1, PUT2, RRF1, VMA10, BCD1, NCP1, DDE1, FSH1, COX6, CIC1, CUP1-1, CUP1-2, RSC30, FYV4,
RPP1, PAN5, SSZ1, RRP3, SSF1, PCL5, NOP10, OSH3, QNS1, IRE1, LAM4, KSP1, STE12, IPI1, NAM8, RTC3, RPF1, GAR1, YNG2, MSR1, HXT1, BIG1, KIC1, GRE3, YPT35,
TRR2, UBA4, YHR112C, COX23, LSM12, CIA2, ANS1, FUR1, YHR130C, IGO2, WSS1, RPL42B, CRP1, MRPL6, SKG6, PEX28, SPO12, THP2, DBP8, ATG7, SPC97, FMO1, OYE2, RGD3, PFS1,
EGD2, NVJ1, UTP9, RIX1, AIM46, RPN10, MNL1, BAT1, IMD2, YHR217C, YHR218W, IMA3, UBP7, RRD1, VPR1, MCM10, MLP2, RPL40A, ATG32, REV7, TPM2, VHS2, RPL16A, FKH1, MET18,
RRT14, STH1, KGD1, PRM5, PFK26, SLM1, SHQ1, DPH1, FMC1, FYV10, PRK1, LYS12, UTP25, YIL086C, AIR1, THS1, SEC28, SER33, PCI8, MAM33, RPS24B, SEC6, FIS1, EFM4, YRB2,
SNP1, VHR1, YIL054W, GPP1, PCL7, AGE2, CBR1, PKP1, GVP36, CST6, CAP2, ULP2, EMC5, IRR1, TIM44, FAF1, SNL1, YIL014C-A, TIR3, FAA3, URM1, BET1, SGN1, AIM21, YIR016W,
MET28, YAP5, FLO11, DAL81, DAL7, DAL3, MGA2, YIR044C, ECM25, ACO2, MBB1, PHO90, UBP12, YJL193W, RPS22A, MNN5, MNN11, RBH1, ATP12, PFD1, RPL17B, SWI3, RFA3, CPS1, SET2,
QCR8, HAL5, VPS35, RPA34, IDS2, TIF2, GLG2, RPS21B, LCB3, MRS3, YJL132W, NIT2, ASF1, MDV1, CCT7, GZF3, UTP10, PAM16, GSM1, APS3, YJL022W, YJL017W, NOP9, CCT8, CYR1,
COX16, MPP10, SAG1, APL1, SUI2, MET3, TMA22, ILV3, REC107, MDE1, CPR7, RAV1, RAD26, URB2, NUP85, SSC1, CYC1, UTR1, ISY1, KCH1, YJR056C, PTK2, MNN14, RPA12, AIM24,
ACF4, STE18, BIR1, GRR1, YUH1, VPS25, SOD1, ADO1, CPA2, YMR1, NNF1, RSM7, ATP2, IBA57, EFM3, NMD5, XPT1, MET5, HOM6, IPA1, YJR142W, PMT4, MGM101, HMS2, DAL5,
SOR1, YKL225W, URA1, STE6, EAP1, MNN4, PEX1, SDS22, ACP1, HYM1, PXA2, MTR2, PRS1, RPL17A, COY1, SNU114, EBP2, MRPL38, MRP49, MCD4, PIR3, KDX1, APE2, NNR2, MCR1,
CTK1, CMC1, APL2, RMA1, SHE2, PMU1, YKL123W, OAC1, VPH2, SBA1, RAD27, ABF1, KTI12, HAP4, SEG2, HSL1, YPF1, UTP11, MTC2, BUD2, MDH1, HOT13, RRP14, TEF4, DHR2,
PSG1, YKL076C, AAN1, LHS1, YKL070W, NUP100, MSN4, BLI1, TOA2, TMA19, DEF1, YKL053W, SFK1, LPX2, CSE4, ELM1, ANR2, PHD1, VPS24, NFU1, RGT1, AIM26, TUL1, YKL033W-A, TTI1,
IXR1, MAE1, GPX1, PAN3, SKA1, CDC16, MAK11, SPT23, RAM2, SWD2, ATP7, PUT3, CCE1, AUR1, VPS1, ECM9, YKR005C, MRPL13, MEH1, RSC4, FOX2, TOF2, YKR012C, PRY2, YPT52,
YKR018C, RQT4, RPC37, GCN3, BCH2, SAP190, YKR032W, DID2, SPC34, SHB17, UIP5, NAP1, FMP46, RHO4, TRM2, RPS21A, KTR2, TFA2, LAS1, OAF3, MET1, YKR070W, DRE2, YKR073C, AIM29,
ECM4, TRZ1, MTD1, RPF2, NUP133, DAD2, MRPL20, OMA1, PXL1, SRP40, PTR2, RPL40B, ESL2, BAS1, GTT2, FRE6, COF1, YBT1, RNP1, RPL8B, ATG10, UBI4, ENT4, YLL037W, PRP19,
GRC3, RIX7, GPI13, RRT7, TPO1, ISA1, POM33, HIF1, EMC6, PUF3, YEH1, SOF1, COX17, DRS1, ORC3, SFI1, YLR001C, NOC3, CMS1, SSL1, NSE1, PAM18, RLP24, PPR1, BRE2,
MEU1, POM34, SDO1, RPL15A, RSC58, MLH2, YLR036C, COX12, STU2, YLR046C, IES3, OSW2, MNL2, REX2, FRS1, RPL22A, BUD28, BMT6, SND2, FYV7, MEF1, XYL2, RGR1, RFU1, BUD20,
YLR076C, FMP25, BOS1, SIC1, GAL2, EMP70, ALT1, GEP5, SUL2, GIS3, IOC2, KIN2, HRT3, CHA4, ICT1, ERG27, APC9, REA1, REX3, YLR108C, AHP1, YLR112W, HOG1, CLF1, TML25,
YPS3, APC2, ZRT2, CKI1, PDC5, SLX4, NHA1, SLS1, YLR140W, PUT1, ACF2, SPE4, STM1, ASP3-1, ASP3-2, ASP3-3, ASP3-4, SHH4, PUS5, RPS31, UPS2, YLR169W, APS1, DPH5, IDP2,
CBF5, RFX1, PWP1, NOP56, MSS51, RSA3, UTP13, IFH1, YLR225C, ECM22, EST1, FAR10, LIP2, VPS34, MAP1, CDD1, YEF3, SSP120, SYM1, YLR252W, YLR255C, GSY2, LCB5, VPS63, YPT6,
TMA7, RED1, NEJ1, PIG1, MCM5, YSH1, YLR278C, PUT7, CTS1, RPS30A, COQ11, SEC72, GSP1, YLR294C, YLR297W, HRI1, ACO1, IMH1, CDC3, EST2, SFH1, VPS65, RPL38, YLR326W, CHS5,
MID2, RPS25B, NUP2, SGD1, SPO77, FKS1, GAS2, RPL26A, DIC1, BUD8, ILV5, ADE13, VPS38, DCR2, STE11, RPS22B, ROM2, NAM2, IKI3, VAC14, REH1, CCW14, CST9, VPS33, AFG2,
BDF1, DUS3, SFP1, SEI1, DUS4, GAG1, UTP21, CTR3, BER1, PUN1, CDC73, YLR419W, DCK1, ATG17, SPP382, TUS1, TDA5, CRN1, SEN1, IMD3, CNA1, TSR2, ECM30, CAR2, SEC39,
RPS1A, SIR3, FPR4, LEU3, SST2, PDP3, YLR460C, YLR462W, YML131W, ERO1, ERG13, TUB3, YML119W, NAB6, VAN1, TAF8, DAT1, ZDS2, YML108W, PML39, MDM1, NUP188, VPS9, YML096W, RAD10,
UTP14, RPM2, AIM33, TUB1, YML082W, ATP18, TDA9, CFF1, BET5, HMG1, FPR3, RPL6A, TCB3, IMD4, SPC2, YML053C, AIM32, PRM6, PRP39, VPS71, LFT1, SRC1, NDC1, USA1, YML6,
RPS17A, CVM2, YML018C, PSP2, PPZ1, RAD33, SPT5, MRPL39, ERG6, GIS4, GLO1, YPT7, CDC5, MVP1, TAF4, CLU1, SEC59, BUD22, MAC1, UBC7, CSI1, PEX12, RSF1, MIH1, MSN2,
CCS1, SUB1, YET2, YMR046W-A, CSM3, ERB1, FAR3, STB2, AAC1, RNA14, AEP1, UBX4, MOT3, ABF2, IRC21, SDD2, RCO1, PDS5, ISF1, PDL32, VBA1, YTA12, YMR090W, NPL6, UTP15,
MTG1, YMR099C, YMR103C, YKU80, ILV2, MYO5, EUC1, MED11, FOL3, ECM16, GID8, GAT2, CIN4, SIP5, TIF34, YIM1, AIM36, MRPS8, HLJ1, INP2, MME1, EAR1, HOT1, SIP18, MMT1,
FPY1, CTL1, SSO2, RTP1, YMR187C, MRPS17, GCV2, SGS1, SPG5, GYL1, MRPL24, RPL36A, YMR194C-A, ICY1, VTI1, CIK1, INP1, HFA1, MGL2, CEF1, SKY1, GUA1, TRS130, RPS10B, PEP5,
TRI1, DFG5, RNT1, CUS1, YHM2, ZRC1, COA6, RKR1, MLO1, YMR253C, COX7, PET111, TRM732, TIF11, PRP24, TMA23, URA10, PRM15, ATR2, CAT8, AEP2, YKU70, MRPL33, HSH155, ABZ2,
HAS1, YMR290W-A, GOT1, JNM1, PRC1, DYN3, ADE4, ATM1, ADH2, YMR304C-A, YMR306C-A, PSE1, NIP1, UPA2, ELP6, YMR321C, COS1, SNO2, AAD14, MDJ2, PFS2, ZIM17, KRI1, MRPS18, BXI1,
YNL303W, PCL1, SEC21, CUS2, BOR1, TOF1, BNI1, IST1, ORC5, LTO1, ATX1, FOL1, GIS2, RTC4, TEX1, MRPL17, RPA49, CRS1, VPS75, NAR1, SIN4, YNL234W, CSL4, PDR16, ELA1,
URE2, JJJ1, SQS1, POP1, ADE12, MGS1, IES2, RRG9, VID27, MRX7, RTT106, GCR2, CHS1, SWT21, UBP10, IPI3, RHO5, TDA7, NOP13, APC1, SKO1, BNI5, YNL165W, RIA1, RPL42A,
YCK2, GIM3, RPC31, PGA2, LSM7, MPF1, MEP2, AAH1, YNL140C, THO2, SRV2, EAF7, YNL134C, CPT1, NRK1, SPC98, NMA111, TOM70, NCS2, DCP2, RPC19, DBP2, YAF9, RPS7B, TOP2,
TCB2, MKT1, END3, SWS2, MKS1, IMP4, RNH201, LAT1, RPL16B, GCD10, NOP2, ARP5, YNL057W, OCA2, COX5A, COG5, SFB2, SLM2, YNL043C, NCE103, BCL1, HHT2, CRZ1, SSN8, RCM1,
HDA1, YNL017C, YNL013C, PYP1, MRP7, HRB1, RLP7, RPC34, SWM2, CSE2, URK1, SMM1, ACC1, TIM23, RCF2, YNR021W, MRPL50, SNF12, SEC12, ZNG1, HUB1, ARC35, RSM19, DBP6, ZRG17,
MRX15, PET494, TRM112, YNR048W, POP2, NOG2, ESF2, BIO3, MNT4, YNR071C, HXT11, GRE2, DCP1, SPT20, CTR9, MED7, HRT1, YGK3, RPL25, RRI2, ZEO1, INO4, WSC3, ITR2, SDD3,
COQ3, YPQ1, MSH2, HAL9, DUF1, ADH1, PHM7, AVO1, ATP19, BRX1, MDM20, THP1, NUF2, RIB2, MET22, GPD2, AIM39, GAL11, YOL050C, GSH2, PSK2, NGL1, NOP12, RPP2A, SMC5,
MSE1, SIL1, YOL029C, YAP7, MDM38, TLG2, ESC8, CMK2, HRD1, PLB3, COQ10, TOP1, RPB11, SIN3, PFA4, RRP6, UTP23, DNL4, TSR3, SLG1, RTS1, YOR015W, PET127, DDL1, EXO1,
HIR2, GLO4, YOR041C, CUE5, WHI2, DBP5, RAT1, ETT1, NOB1, LPL1, YOR062C, YNG1, ALG8, VPS5, NRT1, SGO1, CDC21, UFE1, BUD21, ATX2, TCB1, YVC1, TMA46, ECM3, RKI1,
RPS7A, NUP1, CRC1, RAS1, PIN2, LEU9, TFC7, CEX1, RPO31, RTC5, LEO1, UBP2, CAT5, RGA1, ADE2, AFI1, ARP8, THI80, MDM32, ATG40, PDR5, NFI1, SME1, YRR1, GET4,
GLN4, LCB4, YRM1, ALE1, SYC1, RPS30B, SER1, MSB1, SPR1, TOA1, SLK19, LIP5, MCA1, BFR1, HIS3, YOR203W, DED1, NOC2, PTP2, RPB10, RUD3, YOR218C, RCN2, MCT1, ODC2,
ISU2, RPL33B, DFR1, ABP140, SSP2, PUS7, CLP1, TMA16, NAT5, SEC63, HNT3, GCD1, RPN8, GPN2, RBL2, PNT1, YOR268C, YTM1, TPO4, MOD5, RIM20, YOR277C, MPD1, SNF2, RRS1,
UAF30, YOR296W, CPA1, RRG7, YOR309C, NOP58, DGK1, RPL20B, SPS4, SFG1, FAA1, HSH49, GNT1, FRT1, MYO2, SCD5, MIP1, VMA4, MRS2, TEA1, RPA190, YOR342C, REV1, PYK2, CIR2,
PRT1, YOR364W, YOR366W, RAD17, MRS6, NDD1, GDH1, RDR1, FRE3, HSP33, MDL2, DIM1, KEL3, CLN2, VIK1, RPL36B, GYP5, YPL247C, SRP68, IQG1, CIN2, YAR1, YPL238C, ENV7, RVB2,
SSO1, CET1, NEW1, CHP1, MMT2, BMS1, THI6, PUS1, NIP7, TYW1, HRR25, AFT2, YIG1, RPL7B, APL5, RSA1, PRM3, YPL185W, RTT10, CTI6, TCO89, CBC2, TRE1, SPT14, NIP100,
MEX67, SET6, YPL162C, BEM4, PET20, AIM44, TGS1, KIP2, RAD53, PPT2, PXA1, NOP53, RPL33A, SPP1, RPL5, SPC29, TFB2, VPS30, IDI1, PEX25, CAR1, CQD1, DPC25, SSE1, MSD1,
ELP4, ATG21, INA17, MSY1, PNG1, EEB1, SEC62, NOG1, SSU1, GLR1, RLM1, YPL088W, ELP3, MOT1, YPL080C, ATP4, YPL077C, GPI2, GCR1, YPL071C, MUK1, YPL068C, RGL1, VPS28, ALD6,
PDR12, ARL3, SGF11, ELC1, VPS16, NOP4, SSN3, ISM1, YPL039W, PMA2, SVL3, SUV3, SKS1, MET12, SWI1, CIP1, MRPS16, RRP12, TAF3, RQC2, TFC8, SNF8, YPR003C, RPA135, CMR3,
TIF6, ATP20, SDD4, CCL1, ATH1, NTO1, TIP41, THP3, MCM16, MSF1, SEC8, TFB4, BRR1, ARO7, JID1, FCY1, ROX1, SPE3, NOT5, LTP1, TKL1, OPY2, YPR077C, MRL1, GRS2,
YPR084W, SRP54, YPR090W, NVJ2, RDS3, LEC1, TMH18, SNT309, FHL1, COG4, YTH1, RPC40, ALE2, THI22, YPR127W, ANT1, SCD6, YPR130C, NAT3, RPS23B, SPN1, TOM5, MSS18, CTF4, MEP3,
LOA1, KAR3, YPR142C, RRP15, NOC4, ASN1, YPR146C, SUE1, TDA6, ORC4, TIF3, MET16, NUT2, JIP5, YPR172W, VPS4, CSA1, YPR177C, HDA3, PZF1, RPO26, SKI3, QCR2, OPT2, YPR202W,
YPR203W, ECM1, CNE1, SPC72, BOL3, YAL045C, CDC24, CDC19, RBG1, FUN12, POP5, PRP45, GIP4, SNC1, MYO4, FRT2, SAW1, LTE1, FUN30, LDS1, SWC3, ERP2, ERP1, BUD14, ADE1,
CDC15, KTD1, DFP2, OSH1, YAR047C, YAR062W, YAR075W, YBL108W, PKC1, RTG3, ECM21, ATP1, BNA4, YBL094C, RPL32, MRP21, RPL23A, HOI1, ALG3, NUP170, ATG8, ILS1, YBL073W, RPS8A, YBL070C,
AST1, UBP13, SEF1, KIP1, SKT5, YEL1, CMC2, IAI11, PTH2, PTC3, YBL055C, TOD6, SAS3, SEC17, COR1, ERD2, URA7, APL3, YBL036C, STU1, PET9, YBL029W, YBL028C, LSM2, MCM2,
PIM1, POP8, PEP1, FUS3, ACH1, SCT1, ALK2, HIR1, PDR3, UTP20, HTA2, RCR1, HHF1, GRX7, CPP1, ETR1, YBR027C, RPL4A, HMT1, ATP3, FAT1, RPS11B, REG2, YBR051W, YRO2,
